capillary_dynamics_model (CellML model, repository ModelEngineering/ExplorerSB)

CAPILLARY DYNAMICS, TISSUE FLUID, AND TISSUE PROTEIN This portion of the model calculates the movement of fluid and protein through the capillary membrane. It also calculates the volumes of fluid in the free fluid space of the interstitium and in the gel fluid space. It calculates the pressures in both of these fluids as well as the so-called solid tissue pressure caused by the compression of solid elements against other portions of the interstitium. In addition, the quantities of proteins and their concentrations in both the free fluid and the gel fluid are calculated. And, finally, the flow of both fluid and proteins in the lymph system are computed, as well as the overall body protein balance.
Encapsulation grouping component containing all the components in the Capillary Dynamics Model. The inputs and outputs of the Capillary Dynamics Model must be passed by this component.
Containment grouping component for "capillary_pressure" and "rate_of_fluid_out_of_capillaries".
CP1 and CP2: The capillary pressure (PC) is equal to the resistance to blood flow in the small veins (RVS) times the blood flow in the small veins (BFN), times a constant to represent the additional normal flow through the muscles and kidneys, plus the pressure in the large vein circulation. The value of the capillary pressure (PC) is assumed to be the same in all tissues of the body.
CP1 and CP2: The capillary pressure (PC) is equal to the resistance to blood flow in the small veins (RVS) times the blood flow in the small veins (BFN), times a constant to represent the additional normal flow through the muscles and kidneys, plus the pressure in the large vein circulation. The value of the capillary pressure (PC) is assumed to be the same in all tissues of the body.
CP3: The pressure gradient for filtration of fluid across the capillary membranes (PCGR) is equal to the capillary pressure (PC), plus the colloid osmotic pressure of the tissue gel (PTC), minus the plasma colloid osmotic pressure (PPC), minus the hydrostatic pressure of the gel (PGH). CP4: The rate of filtration of fluid out of the capillaries of the systemic circulation (CFILTR) is equal to the pressure gradient across the capillary membranes (PCGR) times the capillary filtration coefficient (CFC). CP5: The total rate of movement of fluid out of all the systemic capillaries of the body (VTC) is equal to the rate of filtration from the systemic capillaries (CFILTR) plus the rate of leakage of whole plasma though leaky capillaries (VTCPL).

Component capillary_pressure
  PC = RVS * 1.7 * BFN + PVS
Component rate_of_fluid_out_of_capillaries
  VTC = (PC - PPC - PGH + PTC) * CFC + VTCPL
Component plasma_volume
  values: VP = VP_init litre
  VPD = VTL - VTC - DFP + TRPL
  d(VP)/dtime = VPD
Component plasma_protein_concentration
  CPP = PRP / VP
Component protein_destruction_and_formation
  CPPD = {0 if CPP - CPR < 0; otherwise CPP - CPR}
  DLP = LPPR - CPPD^LPDE * LPK
Component plasma_leakage
  PRCD = {0 if PC - PCR < 0; otherwise PC - PCR}
  VTCPL = (PRCD * CPK)^PCE
Component protein_influx_into_interstitium
  DPC = VTCPL * CPP + (CPP - CPI) * 0.00104
Component total_plasma_protein
  values: PRP = PRP_init gram
  DPP = DLP + DPL - DPC - PPD + TRPL * 72
  d(PRP)/dtime = DPP
Component plasma_colloid_osmotic_pressure
  PPC = 0.28 * CPP + 0.0019 * CPP^2
Component total_systemic_fluid_volume
  VTS = VEC - VP - VPF
Component interstitial_fluid_volume
  values: VTS2 = VTS2_init litre
  d(VTS2)/dtime = ((VTS - 12) * TSSLML - VTS2) * TSSLTC
  VTS1 = VTS - VTS2
Component total_interstitial_protein
  values: TSP = TSP_init gram
  DPI = DPC - DPL
  d(TSP)/dtime = DPI
Component interstitial_protein_concentration
  CPI = TSP / VTS
Component interstitial_colloid_osmotic_pressure
  PTCPR = 0.28 * CPI + 0.0019 * CPI^2
Component lymph_protein_flow
  DPL = CPI * VTL
Component hydrostatic_pressure_of_tissue_gel
  CHY = (HYL / VTS / 5)^CMPTSS
  PGH = CHY * PGHF + PTT
Component total_osmotic_pressure_of_tissue_gel
  POSHYL = CHY * 2
  PTC = POSHYL * PTCPR * GCOPF
Component total_tissue_pressure
  PTT = ((VTS1 - VTSF) / VTSF)^2 * 1
Component interstial_free_fluid_pressure
  PIF = PGH - POSHYL
Component interstitial_solid_tissue_pressure
  PTS = PTT - PIF
Component lymph_flow
  PLD1 = PIF + PLDF - PTT
  PLD = {7 if PLD1 > 7; otherwise PLD1}
  VTL = {0 if PLD < 0; otherwise PLD * 0.02}
Component interstitial_gel_volume
  VG = {0 if VTS <= 0; 0 + (11.4 - 0) * (VTS - 0) / (12 - 0) if VTS > 0 and VTS <= 12; 11.4 + (14 - 11.4) * (VTS - 12) / (15 - 12) if VTS > 12 and VTS <= 15; 14 + (16 - 14) * (VTS - 15) / (18 - 15) if VTS > 15 and VTS <= 18; 16 + (17.3 - 16) * (VTS - 18) / (21 - 18) if VTS > 18 and VTS <= 21; 17.3 + (18 - 17.3) * (VTS - 21) / (24 - 21) if VTS > 21 and VTS <= 24; otherwise 18}
Component interstitial_free_fluid_volume
  VIF = VTS - VG